MNXR137170: ATP-dependent permease AUS1

Reaction: 5alpha-ergosta-7,22-dien-3beta-ol (MNXM38352) [side 1] = 5alpha-ergosta-7,22-dien-3beta-ol (MNXM38352) [side 2]
Mass and charge balanced. Transport between compartments.
Compounds:
- 5alpha-ergosta-7,22-dien-3beta-ol (MNXM38352; chebi:20651), C28H46O, charge 0, SMILES CC(C)[C@@H](C)/C=C/[C@@H](C)[C@H]1CC[C@H]2C3=CC[C@H]4C[C@@H](O)CC[C@]4(C)[C@H]3CC[C@]12C

The same reaction in each source database:
- ModelSEED rxn12864 (ATP-dependent permease AUS1; AUS1_7): 5alpha-ergosta-7,22-dien-3beta-ol [outside] = 5alpha-ergosta-7,22-dien-3beta-ol [inside]
